PI3K-Akt signaling pathway - Homo sapiens (human)
KEGG pathway hsa04151
Organism: Homo sapiens (human) (Eukaryotes > Animals > Mammals > Primates)
Class: Environmental Information Processing > Signal transduction

The phosphatidylinositol 3' -kinase(PI3K)-Akt signaling pathway is activated by many types of cellular stimuli or toxic insults and regulates fundamental cellular functions such as transcription, translation, proliferation, growth, and survival. The binding of growth factors to their receptor tyrosine kinase (RTK) or G protein-coupled receptors (GPCR) stimulates class Ia and Ib PI3K isoforms, respectively. PI3K catalyzes the production of phosphatidylinositol-3,4,5-triphosphate (PIP3) at the cell membrane. PIP3 in turn serves as a second messenger that helps to activate Akt. Once active, Akt can control key cellular processes by phosphorylating substrates involved in apoptosis, protein synthesis, metabolism, and cell cycle.

## Interactions and regulation
  Key: -> activation, -| inhibition, => induced expression, =| repressed expression, --- binding, -+- dissociation, ..> indirect effect, -/- lost interaction, ... state change.
  STK11 -> PRKAA1/PRKAA2
  PRKAA1/PRKAA2 -> the complex of TSC2 + TSC1
  the complex of TSC2 + TSC1 -| RHEB
  RHEB -> the complex of RPTOR + MTOR + MLST8
  the complex of RPTOR + MTOR + MLST8 -| EIF4EBP1 (phosphorylation)
  EIF4EBP1 -| EIF4E/EIF4E1B/EIF4E2
  AMP -> PRKAA1/PRKAA2
  DDIT4 -> the complex of TSC2 + TSC1 (indirect effect)
  MTOR -> RPS6KB1/RPS6KB2 (phosphorylation)
  RPS6KB1/RPS6KB2 -> EIF4B; RPS6 (phosphorylation)
  CSF1 group (CSF1, EFNA1, EFNA2, EFNA3, EFNA4, EFNA5, EGF, EREG, FGF1, FGF2, FGF3, FGF4, FGF5, FGF6, FGF7, FGF8, FGF9, FGF10, VEGFD, FLT3LG, FGF20, FGF21, GDNF, FGF22, ANGPT1, ANGPT2, HGF, IGF1, IGF2, INS, AREG, KITLG, NGF, NRTN, NTF3, NTF4, ANGPT4, PDGFA, PDGFB, PGF, PDGFC, PSPN, BDNF, TGFA, VEGFA, VEGFB, VEGFC, PDGFD, FGF23, FGF18, FGF17, FGF16, ARTN, FGF19, EFNA4-EFNA3) -> CSF1R group (CSF1R, EGFR, EPHA2, ERBB2, ERBB3, ERBB4, FGFR1, FGFR3, FGFR2, FGFR4, FLT1, FLT3, FLT4, IGF1R, INSR, KDR, KIT, MET, NGFR, NTRK1, NTRK2, PDGFRA, PDGFRB, RET, TEK)
  CSF1R group -> GRB2; IRS1
  GRB2 -> SOS1/SOS2
  SOS1/SOS2 -> HRAS/KRAS/NRAS
  HRAS/KRAS/NRAS -> RAF1; PIK3CA group (PIK3CA, PIK3CB, PIK3CD, PIK3R1, PIK3R2, PIK3R3, P3R3URF-PIK3R3)
  RAF1 -> MAP2K1/MAP2K2 (phosphorylation)
  MAP2K1/MAP2K2 -> MAPK1/MAPK3 (phosphorylation)
  PIK3CA group -> Phosphatidylinositol-3,4,5-trisphosphate
  Phosphatidylinositol-3,4,5-trisphosphate -> PDPK1; AKT3/AKT1/AKT2
  PDPK1 -> RPS6KB1/RPS6KB2; PRKCA; PKN3/PKN1/PKN2; SGK2 group (SGK2, SGK3, SGK1, C8orf44-SGK3); AKT3/AKT1/AKT2 (phosphorylation)
  AKT3/AKT1/AKT2 -> NOS3; CREB3 group (CREB3, CREB1, ATF2, ATF6B, CREB3L4, ATF4, CREB3L2, CREB3L3, CREB3L1, CREB5); CHUK/IKBKB/IKBKG; MDM2 (phosphorylation)
  AKT3/AKT1/AKT2 -| RAF1; GSK3B; CDKN1A; CDKN1B; FOXO3; BAD; CASP9; the complex of TSC2 + TSC1; NR4A1 (phosphorylation)
  AKT3/AKT1/AKT2 is linked to BRCA1 (relation type not given)
  GSK3B -| GYS1/GYS2; MYC; CCND1 (phosphorylation)
  CDKN1B -| the complex of CDK2/CDK4/CDK6 + CCND1 group (CCND1, CCND2, CCND3, CCNE1, CCNE2)
  CDKN1A -| the complex of CDK2/CDK4/CDK6 + CCND1 group
  BAD -| BCL2L1; BCL2
  FOXO3 => CDKN1B; RBL2; PCK1/PCK2; G6PC1/G6PC2/G6PC3; FASLG; BCL2L11
  NR4A1 -| RXRA; BCL2
  CHUK/IKBKB/IKBKG -> NFKB1/RELA (indirect effect)
  NFKB1/RELA => BCL2L1; MYB
  CREB3 group => BCL2; MCL1
  MDM2 -| TP53
  IRS1 -> PIK3CA group
  TLR2/TLR4 -> RAC1
  RAC1 -> PIK3CA group
  PPP2R3B group (PPP2R3B, PPP2R3C, PPP2CA, PPP2CB, PPP2R1A, PPP2R1B, PPP2R2A, PPP2R2B, PPP2R2C, PPP2R3A, PPP2R5A, PPP2R5B, PPP2R5C, PPP2R5D, PPP2R5E, PPP2R2D) -| AKT3/AKT1/AKT2 (dephosphorylation)
  CSF3 group (CSF3, CSH1, CSH2, CSHL1, EPO, GH1, GH2, IFNA1, IFNA2, IFNA4, IFNA5, IFNA6, IFNA7, IFNA8, IFNA10, IFNA13, IFNA14, IFNA16, IFNA17, IFNA21, IFNB1, IL2, IL3, IL4, IL6, IL7, OSM, PRL) -> the complex of CSF3R group (CSF3R, EPOR, GHR, IFNAR1, IFNAR2, IL2RA, IL2RB, IL2RG, IL3RA, IL4R, IL6R, IL7R, PRLR, OSMR) + JAK1/JAK2/JAK3
  IGH --- SYK
  SYK -> CD19 (phosphorylation)
  the complex of CD19 + PIK3AP1 -> PIK3CA group
  JAK1/JAK2/JAK3 -> PIK3CA group
  THEM4 -| AKT3/AKT1/AKT2
  LAMC3 group (LAMC3, CHAD, COL1A1, COL1A2, COL2A1, COL4A1, COL4A2, COL4A3, COL4A4, COL4A5, COL4A6, COL6A1, COL6A2, COL6A3, COL9A1, COL9A2, COL9A3, COMP, COL6A6, LAMB4, FN1, COL6A5, LAMA1, TNC, IBSP, LAMA2, LAMA3, LAMA4, LAMA5, LAMB1, LAMB2, LAMB3, LAMC1, LAMC2, RELN, TNN, SPP1, THBS1, THBS2, THBS3, THBS4, TNR, TNXB, VTN, VWF) -> the complex of ITGA11 group (ITGA11, ITGA6, ITGA1, ITGA2, ITGA2B, ITGA3, ITGA4, ITGA5, ITGA7, ITGA9, ITGAV, ITGA10, ITGA8) + ITGB1 group (ITGB1, ITGB3, ITGB4, ITGB5, ITGB6, ITGB7, ITGB8) + PTK2
  PTK2 -> PIK3CA group
  MAGI1/MAGI2 -> PTEN
  PTEN -| Phosphatidylinositol-3,4,5-trisphosphate (dephosphorylation)
  the complex of HSP90AA1/HSP90AB1/HSP90B1 + CDC37 -> AKT3/AKT1/AKT2
  CRTC2 -> AKT3/AKT1/AKT2 (phosphorylation)
  PHLPP2/PHLPP1 -| AKT3/AKT1/AKT2 (dephosphorylation)
  MTCP1/TCL1A/TCL1B -> AKT3/AKT1/AKT2
  YWHAQ group (YWHAQ, YWHAB, YWHAE, YWHAG, YWHAH, YWHAZ) -| FOXO3; BAD
  the complex of GNB5 group (GNB5, GNB1, GNB2, GNB3, GNG3, GNG4, GNG5, GNG7, GNG10, GNG11, GNGT1, GNGT2, GNG13, GNG2, GNG12, GNB4, GNG8) + LPAR6 group (LPAR6, CHRM1, CHRM2, LPAR1, F2R, LPAR3, LPAR4, LPAR5, LPAR2) -> PIK3R6/PIK3R5/PIK3CG
  PIK3R6/PIK3R5/PIK3CG -> Phosphatidylinositol-3,4,5-trisphosphate

## Genes
  AKT3 (10000): AKT serine/threonine kinase 3 [K04456; EC 2.7.11.1]
  BCL2L11 (10018): BCL2 like 11 [K16341]
  C8orf44-SGK3 (100533105): C8orf44-SGK3 readthrough [K13304; EC 2.7.11.1]
  SGK2 (10110): serum/glucocorticoid regulated kinase 2 [K13303; EC 2.7.11.1]
  LPAR6 (10161): lysophosphatidic acid receptor 6 [K04273]
  CDK2 (1017): cyclin dependent kinase 2 [K02206; EC 2.7.11.22]
  CDK4 (1019): cyclin dependent kinase 4 [K02089; EC 2.7.11.22]
  CDK6 (1021): cyclin dependent kinase 6 [K02091; EC 2.7.11.22]
  CDKN1A (1026): cyclin dependent kinase inhibitor 1A [K06625]
  CDKN1B (1027): cyclin dependent kinase inhibitor 1B [K06624]
  IGH (102723407): immunoglobulin heavy variable 4-38-2-like [K06856]
  LAMC3 (10319): laminin subunit gamma 3 [K06247]
  CREB3 (10488): cAMP responsive element binding protein 3 [K09048]
  GNB5 (10681): G protein subunit beta 5 [K04539]
  YWHAQ (10971): tyrosine 3-monooxygenase/tryptophan 5-monooxygenase activation protein theta [K16197]
  CHAD (1101): chondroadherin [K06248]
  P3R3URF-PIK3R3 (110117499): P3R3URF-PIK3R3 readthrough [K02649]
  CDC37 (11140): cell division cycle 37, HSP90 cochaperone [K09554]
  CHRM1 (1128): cholinergic receptor muscarinic 1 [K04129]
  CHRM2 (1129): cholinergic receptor muscarinic 2 [K04130]
  CHUK (1147): component of inhibitor of nuclear factor kappa B kinase complex [K04467; EC 2.7.11.10]
  THEM4 (117145): thioesterase superfamily member 4 [K16339; EC 3.1.2.2]
  PIK3AP1 (118788): phosphoinositide-3-kinase adaptor protein 1 [K12230]
  EFNA4-EFNA3 (125467750): EFNA4-EFNA3 readthrough [K05462]
  COL1A1 (1277): collagen type I alpha 1 chain [K06236]
  COL1A2 (1278): collagen type I alpha 2 chain [K06236]
  COL2A1 (1280): collagen type II alpha 1 chain [K06236, K19719]
  COL4A1 (1282): collagen type IV alpha 1 chain [K06237]
  COL4A2 (1284): collagen type IV alpha 2 chain [K06237]
  COL4A3 (1285): collagen type IV alpha 3 chain [K06237]
  COL4A4 (1286): collagen type IV alpha 4 chain [K06237]
  COL4A5 (1287): collagen type IV alpha 5 chain [K06237]
  COL4A6 (1288): collagen type IV alpha 6 chain [K06237]
  COL6A1 (1291): collagen type VI alpha 1 chain [K06238]
  COL6A2 (1292): collagen type VI alpha 2 chain [K06238]
  COL6A3 (1293): collagen type VI alpha 3 chain [K06238]
  COL9A1 (1297): collagen type IX alpha 1 chain [K08131]
  COL9A2 (1298): collagen type IX alpha 2 chain [K08131]
  COL9A3 (1299): collagen type IX alpha 3 chain [K08131]
  COMP (1311): cartilage oligomeric matrix protein [K04659]
  COL6A6 (131873): collagen type VI alpha 6 chain [K06238]
  CREB1 (1385): cAMP responsive element binding protein 1 [K05870]
  ATF2 (1386): activating transcription factor 2 [K04450]
  ATF6B (1388): activating transcription factor 6 beta [K09049]
  CSF1 (1435): colony stimulating factor 1 [K05453]
  CSF1R (1436): colony stimulating factor 1 receptor [K05090; EC 2.7.10.1]
  CSF3 (1440): colony stimulating factor 3 [K05423]
  CSF3R (1441): colony stimulating factor 3 receptor [K05061]
  CSH1 (1442): chorionic somatomammotropin hormone 1 [K05438]
  CSH2 (1443): chorionic somatomammotropin hormone 2 [K05438]
  CSHL1 (1444): chorionic somatomammotropin hormone like 1 [K05438]
  PIK3R6 (146850): phosphoinositide-3-kinase regulatory subunit 6 [K21290]
  CREB3L4 (148327): cAMP responsive element binding protein 3 like 4 [K09048]
  LPAR1 (1902): lysophosphatidic acid receptor 1 [K04289]
  EFNA1 (1942): ephrin A1 [K05462]
  EFNA2 (1943): ephrin A2 [K05462]
  EFNA3 (1944): ephrin A3 [K05462]
  EFNA4 (1945): ephrin A4 [K05462]
  EFNA5 (1946): ephrin A5 [K05462]
  EGF (1950): epidermal growth factor [K04357]
  EGFR (1956): epidermal growth factor receptor [K04361; EC 2.7.10.1]
  EPHA2 (1969): EPH receptor A2 [K05103; EC 2.7.10.1]
  EIF4B (1975): eukaryotic translation initiation factor 4B [K03258]
  EIF4E (1977): eukaryotic translation initiation factor 4E [K03259]
  EIF4EBP1 (1978): eukaryotic translation initiation factor 4E binding protein 1 [K07205]
  CRTC2 (200186): CREB regulated transcription coactivator 2 [K16333]
  EPO (2056): erythropoietin [K05437]
  EPOR (2057): erythropoietin receptor [K05079]
  ERBB2 (2064): erb-b2 receptor tyrosine kinase 2 [K05083; EC 2.7.10.1]
  ERBB3 (2065): erb-b2 receptor tyrosine kinase 3 [K05084; EC 2.7.10.1]
  ERBB4 (2066): erb-b2 receptor tyrosine kinase 4 [K05085; EC 2.7.10.1]
  EREG (2069): epiregulin [K09784]
  AKT1 (207): AKT serine/threonine kinase 1 [K04456; EC 2.7.11.1]
  AKT2 (208): AKT serine/threonine kinase 2 [K04456; EC 2.7.11.1]
  F2R (2149): coagulation factor II thrombin receptor [K03914]
  FGF1 (2246): fibroblast growth factor 1 [K04358, K18496]
  FGF2 (2247): fibroblast growth factor 2 [K04358, K18497]
  FGF3 (2248): fibroblast growth factor 3 [K04358]
  FGF4 (2249): fibroblast growth factor 4 [K04358]
  FGF5 (2250): fibroblast growth factor 5 [K04358]
  FGF6 (2251): fibroblast growth factor 6 [K04358]
  FGF7 (2252): fibroblast growth factor 7 [K04358]
  FGF8 (2253): fibroblast growth factor 8 [K04358]
  FGF9 (2254): fibroblast growth factor 9 [K04358]
  FGF10 (2255): fibroblast growth factor 10 [K04358]
  FGFR1 (2260): fibroblast growth factor receptor 1 [K04362; EC 2.7.10.1]
  FGFR3 (2261): fibroblast growth factor receptor 3 [K05094; EC 2.7.10.1]
  FGFR2 (2263): fibroblast growth factor receptor 2 [K05093; EC 2.7.10.1]
  FGFR4 (2264): fibroblast growth factor receptor 4 [K05095; EC 2.7.10.1]
  VEGFD (2277): vascular endothelial growth factor D [K05449]
  LAMB4 (22798): laminin subunit beta 4 [K06245]
  ITGA11 (22801): integrin subunit alpha 11 [K06587]
  PHLPP2 (23035): PH domain and leucine rich repeat protein phosphatase 2 [K16340; EC 3.1.3.16]
  FOXO3 (2309): forkhead box O3 [K09408]
  FLT1 (2321): fms related receptor tyrosine kinase 1 [K05096; EC 2.7.10.1]
  FLT3 (2322): fms related receptor tyrosine kinase 3 [K05092; EC 2.7.10.1]
  FLT3LG (2323): fms related receptor tyrosine kinase 3 ligand [K05454]
  PHLPP1 (23239): PH domain and leucine rich repeat protein phosphatase 1 [K16340; EC 3.1.3.16]
  FLT4 (2324): fms related receptor tyrosine kinase 4 [K05097; EC 2.7.10.1]
  FN1 (2335): fibronectin 1 [K05717]
  PIK3R5 (23533): phosphoinositide-3-kinase regulatory subunit 5 [K02649, K21290]
  LPAR3 (23566): lysophosphatidic acid receptor 3 [K04294]
  SGK3 (23678): serum/glucocorticoid regulated kinase family member 3 [K13304; EC 2.7.11.1]
  MTOR (2475): mechanistic target of rapamycin kinase [K07203; EC 2.7.11.1]
  EIF4E1B (253314): eukaryotic translation initiation factor 4E family member 1B [K03259]
  G6PC1 (2538): glucose-6-phosphatase catalytic subunit 1 [K01084; EC 3.1.3.9]
  COL6A5 (256076): collagen type VI alpha 5 chain [K06238]
  FGF20 (26281): fibroblast growth factor 20 [K04358]
  FGF21 (26291): fibroblast growth factor 21 [K04358, K22429]
  GDNF (2668): glial cell derived neurotrophic factor [K05452]
  GH1 (2688): growth hormone 1 [K05438]
  GH2 (2689): growth hormone 2 [K05438]
  GHR (2690): growth hormone receptor [K05080]
  FGF22 (27006): fibroblast growth factor 22 [K04358]
  GNB1 (2782): G protein subunit beta 1 [K04536]
  GNB2 (2783): G protein subunit beta 2 [K04537]
  GNB3 (2784): G protein subunit beta 3 [K07825]
  GNG3 (2785): G protein subunit gamma 3 [K04540]
  GNG4 (2786): G protein subunit gamma 4 [K04541]
  GNG5 (2787): G protein subunit gamma 5 [K04542]
  GNG7 (2788): G protein subunit gamma 7 [K04543]
  GNG10 (2790): G protein subunit gamma 10 [K04545]
  GNG11 (2791): G protein subunit gamma 11 [K04546]
  GNGT1 (2792): G protein subunit gamma transducin 1 [K04548]
  GNGT2 (2793): G protein subunit gamma transducin 2 [K04549]
  PPP2R3B (28227): protein phosphatase 2 regulatory subunit B''beta [K11583]
  ANGPT1 (284): angiopoietin 1 [K05465]
  LAMA1 (284217): laminin subunit alpha 1 [K05637]
  LPAR4 (2846): lysophosphatidic acid receptor 4 [K04275]
  ANGPT2 (285): angiopoietin 2 [K05466]
  GRB2 (2885): growth factor receptor bound protein 2 [K04364]
  GSK3B (2932): glycogen synthase kinase 3 beta [K03083; EC 2.7.11.26]
  PKN3 (29941): protein kinase N3 [K06071, K23692; EC 2.7.11.13, 2.7.11.13]
  GYS1 (2997): glycogen synthase 1 [K00693; EC 2.4.1.11]
  GYS2 (2998): glycogen synthase 2 [K00693; EC 2.4.1.11]
  HGF (3082): hepatocyte growth factor [K05460]
  NR4A1 (3164): nuclear receptor subfamily 4 group A member 1 [K04465]
  HRAS (3265): HRas proto-oncogene, GTPase [K02833]
  HSP90AA1 (3320): heat shock protein 90 alpha family class A member 1 [K04079]
  HSP90AB1 (3326): heat shock protein 90 alpha family class B member 1 [K04079]
  TNC (3371): tenascin C [K06252]
  IBSP (3381): integrin binding sialoprotein [K06253]
  IFNA1 (3439): interferon alpha 1 [K05414]
  IFNA2 (3440): interferon alpha 2 [K05414]
  IFNA4 (3441): interferon alpha 4 [K05414]
  IFNA5 (3442): interferon alpha 5 [K05414]
  IFNA6 (3443): interferon alpha 6 [K05414]
  IFNA7 (3444): interferon alpha 7 [K05414]
  IFNA8 (3445): interferon alpha 8 [K05414]
  IFNA10 (3446): interferon alpha 10 [K05414]
  IFNA13 (3447): interferon alpha 13 [K05414]
  IFNA14 (3448): interferon alpha 14 [K05414]
  IFNA16 (3449): interferon alpha 16 [K05414]
  IFNA17 (3451): interferon alpha 17 [K05414]
  IFNA21 (3452): interferon alpha 21 [K05414]
  IFNAR1 (3454): interferon alpha and beta receptor subunit 1 [K05130]
  IFNAR2 (3455): interferon alpha and beta receptor subunit 2 [K05131]
  IFNB1 (3456): interferon beta 1 [K05415]
  IGF1 (3479): insulin like growth factor 1 [K05459]
  IGF1R (3480): insulin like growth factor 1 receptor [K05087; EC 2.7.10.1]
  IGF2 (3481): insulin like growth factor 2 [K13769]
  IKBKB (3551): inhibitor of nuclear factor kappa B kinase subunit beta [K07209; EC 2.7.11.10]
  IL2 (3558): interleukin 2 [K05429]
  IL2RA (3559): interleukin 2 receptor subunit alpha [K05068]
  FASLG (356): Fas ligand [K04389]
  IL2RB (3560): interleukin 2 receptor subunit beta [K05069]
  IL2RG (3561): interleukin 2 receptor subunit gamma [K05070]
  IL3 (3562): interleukin 3 [K04736]
  IL3RA (3563): interleukin 3 receptor subunit alpha [K04737]
  IL4 (3565): interleukin 4 [K05430]
  IL4R (3566): interleukin 4 receptor [K05071]
  IL6 (3569): interleukin 6 [K05405]
  IL6R (3570): interleukin 6 receptor [K05055]
  IL7 (3574): interleukin 7 [K05431]
  IL7R (3575): interleukin 7 receptor [K05072]
  INS (3630): insulin [K04526]
  INSR (3643): insulin receptor [K04527; EC 2.7.10.1]
  ITGA6 (3655): integrin subunit alpha 6 [K06485]
  IRS1 (3667): insulin receptor substrate 1 [K16172]
  ITGA1 (3672): integrin subunit alpha 1 [K06480]
  ITGA2 (3673): integrin subunit alpha 2 [K06481]
  ITGA2B (3674): integrin subunit alpha 2b [K06476]
  ITGA3 (3675): integrin subunit alpha 3 [K06482]
  ITGA4 (3676): integrin subunit alpha 4 [K06483]
  ITGA5 (3678): integrin subunit alpha 5 [K06484]
  ITGA7 (3679): integrin subunit alpha 7 [K06583]
  ITGA9 (3680): integrin subunit alpha 9 [K06585]
  ITGAV (3685): integrin subunit alpha V [K06487]
  ITGB1 (3688): integrin subunit beta 1 [K05719]
  ITGB3 (3690): integrin subunit beta 3 [K06493]
  ITGB4 (3691): integrin subunit beta 4 [K06525]
  ITGB5 (3693): integrin subunit beta 5 [K06588]
  ITGB6 (3694): integrin subunit beta 6 [K06589]
  ITGB7 (3695): integrin subunit beta 7 [K06590]
  ITGB8 (3696): integrin subunit beta 8 [K06591]
  JAK1 (3716): Janus kinase 1 [K11217; EC 2.7.10.2]
  JAK2 (3717): Janus kinase 2 [K04447; EC 2.7.10.2]
  JAK3 (3718): Janus kinase 3 [K11218; EC 2.7.10.2]
  AREG (374): amphiregulin [K09782]
  KDR (3791): kinase insert domain receptor [K05098; EC 2.7.10.1]
  KIT (3815): KIT proto-oncogene, receptor tyrosine kinase [K05091; EC 2.7.10.1]
  KRAS (3845): KRAS proto-oncogene, GTPase [K07827]
  LAMA2 (3908): laminin subunit alpha 2 [K05637]
  LAMA3 (3909): laminin subunit alpha 3 [K06240]
  LAMA4 (3910): laminin subunit alpha 4 [K06241]
  LAMA5 (3911): laminin subunit alpha 5 [K06240]
  LAMB1 (3912): laminin subunit beta 1 [K05636]
  LAMB2 (3913): laminin subunit beta 2 [K06243]
  LAMB3 (3914): laminin subunit beta 3 [K06244]
  LAMC1 (3915): laminin subunit gamma 1 [K05635]
  LAMC2 (3918): laminin subunit gamma 2 [K06246]
  MCL1 (4170): MCL1 apoptosis regulator, BCL2 family member [K02539]
  MDM2 (4193): MDM2 proto-oncogene [K06643; EC 2.3.2.27]
  MET (4233): MET proto-oncogene, receptor tyrosine kinase [K05099; EC 2.7.10.1]
  KITLG (4254): KIT ligand [K05461]
  MTCP1 (4515): mature T cell proliferation 1 [K16837]
  MYB (4602): MYB proto-oncogene, transcription factor [K09420]
  MYC (4609): MYC proto-oncogene, bHLH transcription factor [K04377]
  ATF4 (468): activating transcription factor 4 [K04374]
  NFKB1 (4790): nuclear factor kappa B subunit 1 [K02580]
  NGF (4803): nerve growth factor [K02582]
  NGFR (4804): nerve growth factor receptor [K02583]
  NOS3 (4846): nitric oxide synthase 3 [K13242; EC 1.14.13.39]
  NRAS (4893): NRAS proto-oncogene, GTPase [K07828]
  NRTN (4902): neurturin [K25414]
  NTF3 (4908): neurotrophin 3 [K04356]
  NTF4 (4909): neurotrophin 4 [K12457]
  NTRK1 (4914): neurotrophic receptor tyrosine kinase 1 [K03176; EC 2.7.10.1]
  NTRK2 (4915): neurotrophic receptor tyrosine kinase 2 [K04360; EC 2.7.10.1]
  OSM (5008): oncostatin M [K05418]
  PCK1 (5105): phosphoenolpyruvate carboxykinase 1 [K01596; EC 4.1.1.32]
  PCK2 (5106): phosphoenolpyruvate carboxykinase 2, mitochondrial [K01596; EC 4.1.1.32]
  ANGPT4 (51378): angiopoietin 4 [K05467]
  PDGFA (5154): platelet derived growth factor subunit A [K04359]
  PDGFB (5155): platelet derived growth factor subunit B [K04359, K17386]
  PDGFRA (5156): platelet derived growth factor receptor alpha [K04363; EC 2.7.10.1]
  PDGFRB (5159): platelet derived growth factor receptor beta [K05089; EC 2.7.10.1]
  PDPK1 (5170): 3-phosphoinositide dependent protein kinase 1 [K06276; EC 2.7.11.1]
  GNG13 (51764): G protein subunit gamma 13 [K04547]
  PGF (5228): placental growth factor [K16859]
  PIK3CA (5290): phosphatidylinositol-4,5-bisphosphate 3-kinase catalytic subunit alpha [K00922; EC 2.7.1.153]
  PIK3CB (5291): phosphatidylinositol-4,5-bisphosphate 3-kinase catalytic subunit beta [K00922; EC 2.7.1.153]
  PIK3CD (5293): phosphatidylinositol-4,5-bisphosphate 3-kinase catalytic subunit delta [K00922; EC 2.7.1.153]
  PIK3CG (5294): phosphatidylinositol-4,5-bisphosphate 3-kinase catalytic subunit gamma [K00922, K21289; EC 2.7.1.153, 2.7.1.153]
  PIK3R1 (5295): phosphoinositide-3-kinase regulatory subunit 1 [K02649]
  PIK3R2 (5296): phosphoinositide-3-kinase regulatory subunit 2 [K02649]
  GNG2 (54331): G protein subunit gamma 2 [K07826]
  DDIT4 (54541): DNA damage inducible transcript 4 [K08270]
  PPP2R3C (55012): protein phosphatase 2 regulatory subunit B''gamma [K11583]
  PPP2CA (5515): protein phosphatase 2 catalytic subunit alpha [K04382; EC 3.1.3.16]
  PPP2CB (5516): protein phosphatase 2 catalytic subunit beta [K04382; EC 3.1.3.16]
  PPP2R1A (5518): protein phosphatase 2 scaffold subunit Aalpha [K03456]
  PPP2R1B (5519): protein phosphatase 2 scaffold subunit Abeta [K03456]
  PPP2R2A (5520): protein phosphatase 2 regulatory subunit Balpha [K04354]
  PPP2R2B (5521): protein phosphatase 2 regulatory subunit Bbeta [K04354]
  PPP2R2C (5522): protein phosphatase 2 regulatory subunit Bgamma [K04354]
  PPP2R3A (5523): protein phosphatase 2 regulatory subunit B''alpha [K11583]
  PPP2R5A (5525): protein phosphatase 2 regulatory subunit B'alpha [K11584]
  PPP2R5B (5526): protein phosphatase 2 regulatory subunit B'beta [K11584]
  PPP2R5C (5527): protein phosphatase 2 regulatory subunit B'gamma [K11584]
  PPP2R5D (5528): protein phosphatase 2 regulatory subunit B'delta [K11584]
  PPP2R5E (5529): protein phosphatase 2 regulatory subunit B'epsilon [K11584]
  PRKAA1 (5562): protein kinase AMP-activated catalytic subunit alpha 1 [K07198; EC 2.7.11.31]
  PRKAA2 (5563): protein kinase AMP-activated catalytic subunit alpha 2 [K07198; EC 2.7.11.31]
  PRKCA (5578): protein kinase C alpha [K02677; EC 2.7.11.13]
  PPP2R2D (55844): protein phosphatase 2 regulatory subunit Bdelta [K04354]
  PKN1 (5585): protein kinase N1 [K06071; EC 2.7.11.13]
  PKN2 (5586): protein kinase N2 [K06071, K23691; EC 2.7.11.13, 2.7.11.13]
  MAPK1 (5594): mitogen-activated protein kinase 1 [K04371; EC 2.7.11.24]
  MAPK3 (5595): mitogen-activated protein kinase 3 [K04371; EC 2.7.11.24]
  GNG12 (55970): G protein subunit gamma 12 [K04347]
  PDGFC (56034): platelet derived growth factor C [K05450]
  MAP2K1 (5604): mitogen-activated protein kinase kinase 1 [K04368; EC 2.7.12.2]
  MAP2K2 (5605): mitogen-activated protein kinase kinase 2 [K04369; EC 2.7.12.2]
  PRL (5617): prolactin [K05439]
  PRLR (5618): prolactin receptor [K05081]
  PSPN (5623): persephin [K25416]
  RELN (5649): reelin [K06249; EC 3.4.21.-]
  LPAR5 (57121): lysophosphatidic acid receptor 5 [K08390]
  BAD (572): BCL2 associated agonist of cell death [K02158]
  PTEN (5728): phosphatase and tensin homolog [K01110; EC 3.1.3.16, 3.1.3.48, 3.1.3.67]
  PTK2 (5747): protein tyrosine kinase 2 [K05725; EC 2.7.10.2]
  RPTOR (57521): regulatory associated protein of MTOR complex 1 [K07204]
  G6PC2 (57818): glucose-6-phosphatase catalytic subunit 2 [K01084; EC 3.1.3.9]
  RAC1 (5879): Rac family small GTPase 1 [K04392]
  RAF1 (5894): Raf-1 proto-oncogene, serine/threonine kinase [K04366; EC 2.7.11.1]
  RBL2 (5934): RB transcriptional corepressor like 2 [K16332]
  GNB4 (59345): G protein subunit beta 4 [K04538]
  CCND1 (595): cyclin D1 [K04503]
  BCL2 (596): BCL2 apoptosis regulator [K02161]
  RELA (5970): RELA proto-oncogene, NF-kB subunit [K04735]
  RET (5979): ret proto-oncogene [K05126; EC 2.7.10.1]
  BCL2L1 (598): BCL2 like 1 [K04570]
  RHEB (6009): Ras homolog, mTORC1 binding [K07208]
  RPS6 (6194): ribosomal protein S6 [K02991]
  RPS6KB1 (6198): ribosomal protein S6 kinase B1 [K04688; EC 2.7.11.1]
  RPS6KB2 (6199): ribosomal protein S6 kinase B2 [K04688; EC 2.7.11.1]
  RXRA (6256): retinoid X receptor alpha [K08524]
  BDNF (627): brain derived neurotrophic factor [K04355]
  TNN (63923): tenascin N [K06252]
  MLST8 (64223): MTOR associated protein MLST8 [K08266]
  SGK1 (6446): serum/glucocorticoid regulated kinase 1 [K13302; EC 2.7.11.1]
  CREB3L2 (64764): cAMP responsive element binding protein 3 like 2 [K09048]
  SOS1 (6654): SOS Ras/Rac guanine nucleotide exchange factor 1 [K03099]
  SOS2 (6655): SOS Ras/Rho guanine nucleotide exchange factor 2 [K03099]
  SPP1 (6696): secreted phosphoprotein 1 [K06250]
  BRCA1 (672): BRCA1 DNA repair associated [K10605; EC 2.3.2.27]
  STK11 (6794): serine/threonine kinase 11 [K07298; EC 2.7.11.1]
  SYK (6850): spleen associated tyrosine kinase [K05855; EC 2.7.10.2]
  TEK (7010): TEK receptor tyrosine kinase [K05121; EC 2.7.10.1]
  TGFA (7039): transforming growth factor alpha [K08774]
  THBS1 (7057): thrombospondin 1 [K16857]
  THBS2 (7058): thrombospondin 2 [K04659]
  THBS3 (7059): thrombospondin 3 [K04659]
  THBS4 (7060): thrombospondin 4 [K04659]
  TLR2 (7097): toll like receptor 2 [K10159]
  TLR4 (7099): toll like receptor 4 [K10160]
  TNR (7143): tenascin R [K06252]
  TNXB (7148): tenascin XB [K06252]
  TP53 (7157): tumor protein p53 [K04451]
  HSP90B1 (7184): heat shock protein 90 beta family member 1 [K09487]
  TSC1 (7248): TSC complex subunit 1 [K07206]
  TSC2 (7249): TSC complex subunit 2 [K07207]
  VEGFA (7422): vascular endothelial growth factor A [K05448]
  VEGFB (7423): vascular endothelial growth factor B [K16858]
  VEGFC (7424): vascular endothelial growth factor C [K05449]
  VTN (7448): vitronectin [K06251]
  VWF (7450): von Willebrand factor [K03900]
  YWHAB (7529): tyrosine 3-monooxygenase/tryptophan 5-monooxygenase activation protein beta [K16197]
  YWHAE (7531): tyrosine 3-monooxygenase/tryptophan 5-monooxygenase activation protein epsilon [K06630]
  YWHAG (7532): tyrosine 3-monooxygenase/tryptophan 5-monooxygenase activation protein gamma [K16198]
  YWHAH (7533): tyrosine 3-monooxygenase/tryptophan 5-monooxygenase activation protein eta [K16198]
  YWHAZ (7534): tyrosine 3-monooxygenase/tryptophan 5-monooxygenase activation protein zeta [K16197]
  PDGFD (80310): platelet derived growth factor D [K05450]
  FGF23 (8074): fibroblast growth factor 23 [K04358, K22428]
  TCL1A (8115): TCL1 family AKT coactivator A [K10167]
  CASP9 (842): caspase 9 [K04399; EC 3.4.22.62]
  CREB3L3 (84699): cAMP responsive element binding protein 3 like 3 [K09048]
  PIK3R3 (8503): phosphoinositide-3-kinase regulatory subunit 3 [K02649]
  ITGA10 (8515): integrin subunit alpha 10 [K06586]
  ITGA8 (8516): integrin subunit alpha 8 [K06584]
  IKBKG (8517): inhibitor of nuclear factor kappa B kinase regulatory subunit gamma [K07210]
  FGF18 (8817): fibroblast growth factor 18 [K04358]
  FGF17 (8822): fibroblast growth factor 17 [K04358]
  FGF16 (8823): fibroblast growth factor 16 [K04358]
  CCND2 (894): cyclin D2 [K10151]
  CCND3 (896): cyclin D3 [K10152]
  CCNE1 (898): cyclin E1 [K06626]
  ARTN (9048): artemin [K25415]
  CREB3L1 (90993): cAMP responsive element binding protein 3 like 1 [K09048]
  CCNE2 (9134): cyclin E2 [K06626]
  LPAR2 (9170): lysophosphatidic acid receptor 2 [K04291]
  OSMR (9180): oncostatin M receptor [K05057]
  MAGI1 (9223): membrane associated guanylate kinase, WW and PDZ domain containing 1 [K05631]
  G6PC3 (92579): glucose-6-phosphatase catalytic subunit 3 [K01084; EC 3.1.3.9]
  CD19 (930): CD19 molecule [K06465]
  GNG8 (94235): G protein subunit gamma 8 [K04544]
  EIF4E2 (9470): eukaryotic translation initiation factor 4E family member 2 [K03259]
  CREB5 (9586): cAMP responsive element binding protein 5 [K09047]
  TCL1B (9623): TCL1 family AKT coactivator B [K16836]
  MAGI2 (9863): membrane associated guanylate kinase, WW and PDZ domain containing 2 [K05629]
  FGF19 (9965): fibroblast growth factor 19 [K04358, K22603]

## Compounds on the reference map, across all species
AMP; Nitric oxide; 1-Phosphatidyl-D-myo-inositol 4,5-bisphosphate; Phosphatidylinositol-3,4,5-trisphosphate

## Network elements
  EGF-EGFR-RAS-PI3K signaling pathway (N00030): EGF -> EGFR -> GRB2 -> SOS -> RAS -> PI3K -> PIP3 -> AKT -| BAD
  EGF-EGFR-PI3K signaling pathway (N00033): EGF -> EGFR -> PI3K -> PIP3 -> AKT -| BAD
  FGF-FGFR-PI3K signaling pathway (N00037): FGF -> FGFR -> PI3K -> PIP3 -> AKT -> MTOR -> S6K
  PDGF-PDGFR-PI3K signaling pathway (N00039): PDGF -> PDGFR -> PI3K -> PIP3 -> AKT -> MTOR -> S6K
  HGF-MET-PI3K signaling pathway (N00043): HGF -> MET -> GAB1 -> PI3K -> PIP3 -> AKT -| BAD
  KITLG-KIT-PI3K signaling pathway (N00045): KITLG -> KIT -> PI3K -> PIP3 -> AKT -> MTOR -> S6K
  IGF-IGFR-PI3K-NFKB signaling pathway (N00182): IGF1 -> IGF1R -> PI3K -> PIP3 -> AKT -> IKK -> NFKBIA -> NFKB
  FLT3LG-FLT3-RAS-PI3K signaling pathway (N00218): FLT3LG -> FLT3 -> GRB2 -> SOS -> RAS -> PI3K -> PIP3 -> AKT -> MTOR
  PTEN-PIP3-AKT signaling pathway (N00220): PTEN -| PIP3 -> AKT
  TGFA-EGFR-PI3K signaling pathway (N00231): TGFA -> EGFR -> PI3K -> PIP3 -> AKT -> MTOR
  IGF2-IGF1R-PI3K signaling pathway (N00234): IGF2 -> IGF1R -> PI3K -> PIP3 -> AKT -> MTOR -> S6K
  EREG-EGFR-PI3K signaling pathway (N00282): EREG -> EGFR -> PI3K -> PIP3 -> AKT -> MTOR -> S6K
  AREG-EGFR-PI3K signaling pathway (N00284): AREG -> EGFR -> PI3K -> PIP3 -> AKT -> MTOR -> S6K
  MAGI-PTEN signaling pathway (N00342): MAGI -> PTEN -| PIP3 -> AKT
  PP2A-AKT signaling pathway (N00355): PP2A -| AKT
  EGF-EGFR-PI3K-NFKB signaling pathway (N00390): EGF -> EGFR -> PI3K -> PIP3 -> AKT -> IKK -> NFKBIA -> NFKB
  IGF-IGF1R-PI3K signaling pathway (N00582): IGF1 -> IGF1R -> PI3K -> PIP3 -> AKT -| (TSC1+TSC2) -| RHEB -> MTOR -| EIF4EBP1
  GF-RTK-PI3K signaling pathway (N01656): GF -> RTK -> PI3K -> PIP3 -> AKT
  GPCR-PI3K signaling pathway (N01657): (GPCR+GNB+GNG) -> PI3Kgamma -> PIP3 -> AKT
  GF-RTK-RAS-PI3K signaling pathway (N01658): GF -> RTK -> GRB2 -> SOS -> RAS -> PI3K -> PIP3 -> AKT
  BCR-BCAP/CD19-PI3K signaling pathway (N01695): IGH -> (LYN,SYK) -> (PIK3AP1,(CD19+CD21+CD81+IFITM1)) -> PI3Kdelta -> PIP3 -> AKT

## Drugs
  Ancestim (USAN/INN); Binetrakin (USAN/INN); Filgrastim (USP/INN); Lenograstim (USAN/INN); Mecasermin (USAN/INN); Fostriecin sodium (USAN); Lestaurtinib (USAN/INN); Mecasermin rinfabate (USAN/INN); Midostaurin (JAN/USAN/INN); Milodistim (USAN/INN); Tandutinib (USAN/INN); Triciribine phosphate (USAN); Vatalanib (USAN/INN); Sunitinib malate (JAN/USAN); Alvespimycin hydrochloride (USAN); Tanespimycin (USAN); Motesanib (USAN); Pegfilgrastim (USAN/INN); Tozasertib (USAN); Tozasertib lactate (USAN); Toceranib (USAN); Toceranib phosphate (USAN); Sunitinib (INN); Brivanib alaninate (JAN/USAN/INN); Dovitinib lactate (USAN); Motesanib diphosphate (USAN); Omacetaxine mepesuccinate (USAN); Retaspimycin (USAN/INN); Retaspimycin hydrochloride (USAN); Brivanib (USAN); Linifanib (USAN/INN); Cabozantinib (USAN); Cabozantinib s-malate (USAN); Ganetespib (USAN); Pictilisib (USAN/INN); Tivozanib hydrochloride (USAN); Golvatinib (USAN); Lipegfilgrastim (USAN); Balugrastim (USAN/INN); Dupilumab (USAN/INN); Gandotinib (USAN/INN); Palbociclib (JAN/USAN); Afuresertib (USAN/INN); Afuresertib hydrochloride (USAN); Nesvacumab (USAN/INN); Golvatinib tartrate (USAN); Apitolisib (USAN/INN); Dactolisib (USAN/INN); Duvelisib (USAN/INN); Idelalisib (JAN/USAN/INN); Buparlisib (USAN/INN); Buparlisib hydrochloride (JAN/USAN); Dactolisib tosylate (USAN); Gedatolisib (USAN/INN); Ipatasertib (USAN/INN); Luminespib (USAN/INN); Luminespib mesylate (USAN); Palbociclib isethionate (USAN); Abemaciclib (JAN/USAN/INN); Capmatinib (USAN/INN); Omipalisib (USAN/INN); Onalespib (USAN/INN); Copanlisib hydrochloride (USAN); Copanlisib hydrochloride hydrate (JAN); Copanlisib (USAN/INN); Ribociclib (USAN/INN); Capmatinib hydrochloride (USAN); Dezapelisib (USAN/INN); Entrectinib (JAN/USAN/INN); Erdafitinib (JAN/USAN/INN); Istiratumab (USAN/INN); Itacitinib (USAN/INN); Itacitinib adipate (JAN/USAN); Naquotinib (USAN/INN); Ribociclib succinate (USAN); Alpelisib (JAN/USAN/INN); Pegteograstim (INN); Tepotinib hydrochloride (USAN); Ipatasertib hydrochloride (JAN); Modotuximab (USAN/INN); Navicixizumab (USAN/INN); Trilaciclib (USAN/INN); Sitravatinib (USAN/INN); Tucatinib (USAN/INN); Axicabtagene ciloleucel (USAN); Leniolisib (USAN/INN); Leniolisib phosphate (JAN/USAN); Eflapegrastim (USAN/INN); Somavaratan (USAN/INN); Entospletinib (USAN/INN); Nemiralisib (USAN/INN); Pexidartinib (USAN/INN); Pexidartinib hydrochloride (JAN/USAN); Rivoceranib (USAN/INN); Rivoceranib mesylate (USAN); Umbralisib (USAN/INN); Umbralisib tosylate (USAN); Loncastuximab (USAN); Loncastuximab tesirine (USAN); Ripretinib (USAN); Nemiralisib succinate (USAN); Capivasertib (JAN/USAN); Miransertib (USAN/INN); Pemigatinib (JAN/USAN/INN); Parsaclisib (USAN/INN); Bimiralisib (USAN/INN); Lerociclib (USAN); Derazantinib hydrochloride (USAN); Samotolisib (USAN); Parsaclisib hydrochloride (JAN/USAN); Miransertib mesylate (USAN); Razuprotafib (USAN); Sitravatinib malate (USAN); Zotiraciclib (USAN); Zotiraciclib citrate (USAN); Tafasitamab (USAN/INN); Dilpacimab (USAN/INN); Duvelisib hydrate (JAN); Gusacitinib (USAN/INN); Gusacitinib hydrochloride (USAN); Tepotinib (USAN/INN); Voxtalisib (USAN/INN); Duligotuzumab (USAN); Inebilizumab (USAN/INN); Lucitanib (USAN/INN); Onalespib lactate (USAN); Pacritinib (USAN/INN); Tesevatinib (USAN/INN); Tesevatinib tosylate (USAN); Taselisib (USAN/INN); Vixarelimab (USAN); Paxalisib (USAN/INN); Brexucabtagene autoleucel (USAN); Surufatinib (USAN/INN); Amivantamab (USAN/INN); Eganelisib (USAN); Pimitespib (JAN); Inavolisib (USAN/INN); Murizatoclax (USAN/INN); Tapotoclax (USAN/INN); Fruquintinib (JAN/USAN); Efbemalenograstim alfa (USAN/INN); Trilaciclib dihydrochloride; Lisocabtagene maraleucel (USAN/INN); Zenocutuzumab (USAN/INN); Zandelisib (JAN/USAN/INN); Sotorasib (JAN/USAN); Patritumab deruxtecan (USAN/INN); Patritumab (USAN/INN); Poziotinib (USAN/INN); Poziotinib hydrochloride (USAN); Vimseltinib (USAN/INN); Adagrasib (USAN/INN); Pivekimab (USAN); Pivekimab sunirine (USAN); Fepixnebart (USAN); Taletrectinib (USAN/INN); Taletrectinib adipate (JAN/USAN); Melredableukin alfa (USAN/INN); Tasurgratinib (INN); Tasurgratinib succinate (JAN); Barzolvolimab (USAN/INN); Davutamig (USAN); Tucatinib ethanolate (JAN); Tuspetinib (USAN/INN); Golidocitinib (USAN/INN); Amdizalisib (USAN/INN); Catequentinib (USAN/INN); Catequentinib hydrochloride (USAN); Briquilimab (USAN/INN); Tinengotinib (USAN/INN); Elzovantinib (USAN/INN); Povorcitinib (USAN/INN); Povorcitinib phosphate (JAN/USAN); Bezuclastinib (USAN/INN); Tegtociclib (USAN); Paridiprubart (USAN/INN); Sozinibercept (USAN/INN); Divarasib (USAN/INN); Divarasib adipate (USAN); Fipaxalparant (USAN/INN); Zanzalintinib (USAN/INN); Zanzalintinib fumarate (USAN); Gumarontinib hydrate (JAN); Marlotamig (USAN); Bexotegrast (USAN/INN); Anumigilimab (USAN/INN); Lepzacitinib (USAN); Bafisontamab (USAN/INN); Atirmociclib (USAN); Risovalisib (INN); Risovalisib mesilate hydrate (JAN); Imneskibart (USAN); Olomorasib (USAN); Certociclib (USAN); Veligrotug (USAN/INN); Sovleplenib (USAN/INN); Sovleplenib acetate (USAN); Sigvotatug (USAN/INN); Obecabtagene autoleucel (USAN/INN); Opnurasib (USAN/INN); Izalontamab (USAN/INN); Bexatamig (USAN/INN); Migaldendranib (USAN/INN); Tilatamig (USAN/INN); Tilatamig samrotecan (USAN/INN); Zamzetoclax (USAN/INN); Pamvatamig (USAN/INN); Vimseltinib dihydrate; Vepugratinib (USAN); Turigrobart (USAN); Amivantamab (genetical recombination) and vorhyaluronidase alfa (genetical recombination); Mifanertinib (INN)

## Related pathways
  Glycolysis / Gluconeogenesis; MAPK signaling pathway; ErbB signaling pathway; Chemokine signaling pathway; NF-kappa B signaling pathway; FoxO signaling pathway; Cell cycle; p53 signaling pathway; mTOR signaling pathway; Apoptosis; VEGF signaling pathway; Focal adhesion; Toll-like receptor signaling pathway; JAK-STAT signaling pathway; B cell receptor signaling pathway; Insulin signaling pathway

## References
  Engelman JA et al. The evolution of phosphatidylinositol 3-kinases as regulators of growth and metabolism. Nat Rev Genet 7:606-19 (2006) doi:10.1038/nrg1879
  Song G et al. The activation of Akt/PKB signaling pathway and cell survival. J Cell Mol Med 9:59-71 (2005) doi:10.1111/j.1582-4934.2005.tb00337.x
  Hers I et al. Akt signalling in health and disease. Cell Signal 23:1515-27 (2011) doi:10.1016/j.cellsig.2011.05.004
  Duronio V. The life of a cell: apoptosis regulation by the PI3K/PKB pathway. Biochem J 415:333-44 (2008) doi:10.1042/BJ20081056
  Kim D and Chung J. Akt: versatile mediator of cell survival and beyond. J Biochem Mol Biol 35:106-15 (2002) doi:10.5483/bmbrep.2002.35.1.106
  Koyasu S. The role of PI3K in immune cells. Nat Immunol 4:313-9 (2003) doi:10.1038/ni0403-313
  Okkenhaug K and Vanhaesebroeck B. PI3K in lymphocyte development, differentiation and activation. Nat Rev Immunol 3:317-30 (2003) doi:10.1038/nri1056
  Richardson CJ et al. PI3-kinase and TOR: PIKTORing cell growth. Semin Cell Dev Biol 15:147-59 (2004) doi:10.1016/j.semcdb.2003.12.023
  Zhang X et al. Akt, FoxO and regulation of apoptosis. Biochim Biophys Acta 1813:1978-86 (2011) doi:10.1016/j.bbamcr.2011.03.010
  Georgescu MM. PTEN Tumor Suppressor Network in PI3K-Akt Pathway Control. Genes Cancer 1:1170-7 (2010) doi:10.1177/1947601911407325
  West KA et al. Activation of the PI3K/Akt pathway and chemotherapeutic resistance. Drug Resist Updat 5:234-48 (2002) doi:10.1016/S1368-7646(02)00120-6
  Wymann MP and Pirola L. Structure and function of phosphoinositide 3-kinases. Biochim Biophys Acta 1436:127-50 (1998) PMID:9838078
  Moelling K et al. Regulation of Raf-Akt Cross-talk. J Biol Chem 277:31099-106 (2002) doi:10.1074/jbc.M111974200
  Kikani CK et al. "New"-clear functions of PDK1: beyond a master kinase in the cytosol? J Cell Biochem 96:1157-62 (2005) doi:10.1002/jcb.20651
  Blume-Jensen P and Hunter T. Oncogenic kinase signalling. Nature 411:355-65 (2001) doi:10.1038/35077225
  Osaki M et al. PI3K-Akt pathway: its functions and alterations in human cancer. Apoptosis 9:667-76 (2004) doi:10.1023/B:APPT.0000045801.15585.dd
  Noguchi M et al. Proto-oncogene TCL1: more than just a coactivator for Akt. FASEB J 21:2273-84 (2007) doi:10.1096/fj.06-7684com
  Lemmon MA and Schlessinger J. Cell signaling by receptor tyrosine kinases. Cell 141:1117-34 (2010) doi:10.1016/j.cell.2010.06.011
  Skaper SD. The neurotrophin family of neurotrophic factors: an overview. Methods Mol Biol 846:1-12 (2012) doi:10.1007/978-1-61779-536-7_1
